Curated chemical-gene interactions, Comparative Toxicogenomics Database
Organism: Fundulus heteroclitus

Interactions in context:
- Arsenic inhibits the reaction [CFTR protein results in increased secretion of the compound] (PMID 17038445)
- CFTR protein results in increased secretion of the compound (PMID 16791002, 20207026)
- sodium arsenite inhibits the reaction [CFTR protein results in increased secretion of the compound] (PMID 16791002, 20207026)

Compound: Chlorides (MeSH D002712)
